CHEB-MONOMER (cpd28716) in ModelSEED biochemistry

Formed in:
- PHOSPHO-CHEB <=> Phosphate + CHEB-MONOMER (rxn27754)
Consumed in:
- CHEB-MONOMER + MONOMER0-4206 <=> PHOSPHO-CHEB + PROTEIN-CHEA (rxn28778)